(R)-pantothenate biosynthesis in Mycobacterium bovis (strain BCG / Pasteur 1173P2)

Class: Cofactor biosynthesis

Sub-pathway: (R)-pantoate from 3-methyl-2-oxobutanoate
Step 1 of 2: 3-methyl-2-oxobutanoate hydroxymethyltransferase, gene panB (BCG_2242), UniProt A1KKR8, EC 2.1.2.11
  (6R)-5,10-methylene-5,6,7,8-tetrahydrofolate + 3-methyl-2-oxobutanoate + H2O = 2-dehydropantoate + (6S)-5,6,7,8-tetrahydrofolate [RHEA:11824]
  Cofactors: Mg(2+)
  Location: Cytoplasm
  Evidence for the pathway: by sequence model

Sub-pathway: beta-alanine from L-aspartate
Step 1 of 1: Aspartate 1-decarboxylase, gene panD (BCG_3665c), UniProt A1KPT6, EC 4.1.1.11
  L-aspartate + H(+) = beta-alanine + CO2 [RHEA:19497]
  Cofactors: pyruvate
  Location: Cytoplasm
  Function: Catalyzes the pyruvoyl-dependent decarboxylation of aspartate to produce beta-alanine.
  Evidence for the pathway: by sequence model

Sub-pathway: (R)-pantothenate from (R)-pantoate and beta-alanine
Step 1 of 1: Pantothenate synthetase, gene panC (BCG_3666c), UniProt A1KPT7, EC 6.3.2.1
  (R)-pantoate + beta-alanine + ATP = (R)-pantothenate + AMP + diphosphate + H(+) [RHEA:10912]
  Location: Cytoplasm
  Evidence for the pathway: by sequence model
